Relations of Homo sapiens CDK3 in HumanCyc, through Pathway Commons
Pathway Commons derived these pairs by rule from the database's reactions. Any PMIDs belong to those reactions, and may not test the pair.

CDK3 catalyses a step that follows the step catalysed by OGA [PMID 11788610].